Lissencephaly gene (LIS1) in neuronal migration and development

Organism: Homo sapiens
Source: NCI-Nature Pathway Interaction Database lis1pathway

Outcomes:
- microtubule-based movement: activators (+): NDEL1/Katanin 60/Dynein heavy chain
- anaphase: activators (+): LIS1/CLIP170/Dynein Complex/Dynactin Complex
- negative regulation of microtubule depolymerization: activators (+): DCX

Steps (the source gives no order; links and order are inferred where one step's product is used by another), forming a cycle whose starting point here is arbitrary:

Step 1: Complex assembly
RELN [extracellular region] + LRP8 [plasma membrane] + VLDLR [plasma membrane] -> RELN/VLDLR + RELN/LRP8
Negative regulators: LRPAP1/LRP8
Where:
  RELN/VLDLR = complex of VLDLR, RELN
  RELN/LRP8 = complex of LRP8, RELN
  LRPAP1/LRP8 = complex of LRPAP1, LRP8
Evidence (PubMed): 14724251
Leads to: step 2

Step 2
c-Abl (ABL1) -> c-Abl (ABL1) {active, O4'-phospho-L-tyrosine at 393}
Catalysed by: RELN/LRP8
Leads to: step 3

Step 3
CDK5 -> CDK5 {active, O4'-phospho-L-tyrosine at 15}
Catalysed by: c-Abl (ABL1) {active, O4'-phospho-L-tyrosine at 393}
Evidence (PubMed): 10896159
Leads to: step 4, step 5

Step 4: Complex assembly
CDK5 {active, O4'-phospho-L-tyrosine at 15} + CDK5R1 -> p35/CDK5
Where:
  p35/CDK5 = complex of CDK5 {active, O4'-phospho-L-tyrosine at 15}, CDK5R1
Evidence (PubMed): 8090221
Leads to: step 6

Step 5: Complex assembly
CDK5 {active, O4'-phospho-L-tyrosine at 15} + P39 (CDK5R2) -> P39/CDK5
Where:
  P39/CDK5 = complex of CDK5 {active, O4'-phospho-L-tyrosine at 15}, P39 (CDK5R2)
Leads to: step 6

Step 6
NDEL1 -> NDEL1 {active, O-phospho-L-serine at 198, O-phospho-L-threonine at 219, O-phospho-L-serine at 231, O-phospho-L-serine at 242, O-phospho-L-threonine at 245}
Catalysed by: P39/CDK5 | p35/CDK5
Evidence (PubMed): 11163260
Leads to: step 7, step 9

Step 7: Complex assembly
NDEL1 {active, O-phospho-L-serine at 198, O-phospho-L-threonine at 219, O-phospho-L-serine at 231, O-phospho-L-serine at 242, O-phospho-L-threonine at 245} + Katanin 60 (KATNA1) -> NDEL1/Katanin 60
Where:
  NDEL1/Katanin 60 = complex of NDEL1 {active, O-phospho-L-serine at 198, O-phospho-L-threonine at 219, O-phospho-L-serine at 231, O-phospho-L-serine at 242, O-phospho-L-threonine at 245}, Katanin 60 (KATNA1)
Evidence (PubMed): 16203747
Leads to: step 8

Step 8: Complex assembly
NDEL1/Katanin 60 + Dynein heavy chain (DYNC1H1) -> NDEL1/Katanin 60/Dynein heavy chain
Where:
  NDEL1/Katanin 60/Dynein heavy chain = complex of NDEL1 {active, O-phospho-L-serine at 198, O-phospho-L-threonine at 219, O-phospho-L-serine at 231, O-phospho-L-serine at 242, O-phospho-L-threonine at 245}, Dynein heavy chain (DYNC1H1), Katanin 60 (KATNA1)
Leads to: step 24, microtubule-based movement

Step 9: Complex assembly
14-3-3 E (YWHAE) + NDEL1 {active, O-phospho-L-serine at 198, O-phospho-L-threonine at 219, O-phospho-L-serine at 231, O-phospho-L-serine at 242, O-phospho-L-threonine at 245} -> NDEL1/14-3-3 E
Where:
  NDEL1/14-3-3 E = complex of NDEL1 {active, O-phospho-L-serine at 198, O-phospho-L-threonine at 219, O-phospho-L-serine at 231, O-phospho-L-serine at 242, O-phospho-L-threonine at 245}, 14-3-3 E (YWHAE)
Evidence (PubMed): 12796778

Step 10: Complex assembly
LIS1/CLIP170/Dynein Complex/Dynactin Complex -> Dynein Complex + LIS1/CLIP170 + Dynactin Complex
Where:
  LIS1/CLIP170/Dynein Complex/Dynactin Complex = complex of Dynein Complex, 2 LIS1 (PAFAH1B1) {active, O-phospho-L-serine}, CLIP170, Dynactin Complex
  LIS1/CLIP170 = complex of 2 LIS1 (PAFAH1B1) {active, O-phospho-L-serine}, CLIP170
Leads to: step 11, step 14

Step 11: Complex assembly
LIS1/CLIP170 -> 2 LIS1 (PAFAH1B1) + CLIP170 [cytosol]
Leads to: step 21, step 22, step 12, step 13, step 23, step 15, step 17, step 26

Step 12
LIS1 (PAFAH1B1) -> LIS1 (PAFAH1B1) {active, O-phospho-L-serine}
Catalysed by: CK2A1 (CSNK2A1)
Evidence (PubMed): 10491172
Leads to: step 13, step 24

Step 13: Complex assembly
2 LIS1 (PAFAH1B1) {active, O-phospho-L-serine} + CLIP170 [cytosol] -> LIS1/CLIP170
Evidence (PubMed): 11940666
Leads to: step 11, step 14

Step 14: Complex assembly
Dynein Complex + LIS1/CLIP170 + Dynactin Complex -> LIS1/CLIP170/Dynein Complex/Dynactin Complex
Evidence (PubMed): 11889140
Leads to: step 10, anaphase

Step 15: Complex assembly
LIS1 (PAFAH1B1) + RELN/VLDLR/DAB1 -> RELN/VLDLR/DAB1/LIS1
Where:
  RELN/VLDLR/DAB1 = complex of DAB1 {active, O4'-phospho-L-tyrosine at 198, O4'-phospho-L-tyrosine at 220}, VLDLR, RELN
  RELN/VLDLR/DAB1/LIS1 = complex of DAB1 {active, O4'-phospho-L-tyrosine at 198, O4'-phospho-L-tyrosine at 220}, VLDLR, LIS1 (PAFAH1B1), RELN
Evidence (PubMed): 14578885
Leads to: step 16

Step 16: Complex assembly
PAFAH1B3 + PAFAH1B2 + RELN/VLDLR/DAB1/LIS1 -> RELN/VLDLR/DAB1/LIS1/PAFAH1B2/PAFAH1B3
Where:
  RELN/VLDLR/DAB1/LIS1/PAFAH1B2/PAFAH1B3 = complex of DAB1 {active, O4'-phospho-L-tyrosine at 198, O4'-phospho-L-tyrosine at 220}, PAFAH1B2, VLDLR, LIS1 (PAFAH1B1), PAFAH1B3, RELN

Step 17: Complex assembly
LIS1 (PAFAH1B1) + IQGAP1/CaM + Ca2+ -> CaM/Ca2+ + LIS1/IQGAP1
Where:
  IQGAP1/CaM = complex of IQGAP1, CaM
  CaM/Ca2+ = complex of Ca2+, CaM
  LIS1/IQGAP1 = complex of LIS1 (PAFAH1B1), IQGAP1
Leads to: step 18, step 19, step 20

Step 18
CDC42 -> CDC42 {active}
Location: cytoplasm
Catalysed by: LIS1/IQGAP1 | Ca2+
Evidence (PubMed): 16369480

Step 19
RHOA -> RHOA {inactive}
Catalysed by: Ca2+ | LIS1/IQGAP1

Step 20
Rac1 -> Rac1 {active}
Catalysed by: Ca2+ | LIS1/IQGAP1
Evidence (PubMed): 14507966

Step 21: Complex assembly
LIS1 (PAFAH1B1) + nonstructural protein 3A precursor -> LIS1/Poliovirus Protein 3A {inactive}
Where:
  LIS1/Poliovirus Protein 3A {inactive} = complex of LIS1 (PAFAH1B1), nonstructural protein 3A precursor
Evidence (PubMed): 16138011

Step 22: Complex assembly
LIS1 (PAFAH1B1) + PAFAH (PLA2G7) -> PAFAH/LIS1
Where:
  PAFAH/LIS1 = complex of LIS1 (PAFAH1B1), PAFAH (PLA2G7)
Evidence (PubMed): 12911752

Step 23: Complex assembly
LIS1 (PAFAH1B1) + microtubule organizing center + NudC + Dynein intermediate chain -> LIS1/NudC/Dynein intermediate chain/microtubule organizing center
Where:
  LIS1/NudC/Dynein intermediate chain/microtubule organizing center = complex of LIS1 (PAFAH1B1), Dynein intermediate chain, microtubule organizing center, NudC
Evidence (PubMed): 11734602

Step 24: Complex assembly
LIS1 (PAFAH1B1) {active, O-phospho-L-serine} + Dynein Light chain (DYNLT1) + NDEL1/Katanin 60/Dynein heavy chain -> LIS1/NDEL1/Katanin 60/Dynein Light chain/Dynein heavy chain
Where:
  LIS1/NDEL1/Katanin 60/Dynein Light chain/Dynein heavy chain = complex of Dynein Light chain (DYNLT1), NDEL1 {active, O-phospho-L-serine at 198, O-phospho-L-threonine at 219, O-phospho-L-serine at 231, O-phospho-L-serine at 242, O-phospho-L-threonine at 245}, LIS1 (PAFAH1B1) {active, O-phospho-L-serine}, Dynein heavy chain (DYNC1H1), Katanin 60 (KATNA1)

Step 25
MAP1B -> MAP1B {active}
Catalysed by: CK2A1 (CSNK2A1)
Negative regulators: PP2A (PPP2R5D) {active} | PP1
Evidence (PubMed): 7690334
Leads to: step 26

Step 26: Complex assembly
LIS1 (PAFAH1B1) + MAP1B {active} + Dynein heavy chain (DYNC1H1) -> MAP1B/LIS1/Dynein heavy chain
Where:
  MAP1B/LIS1/Dynein heavy chain = complex of LIS1 (PAFAH1B1), MAP1B {active}, Dynein heavy chain (DYNC1H1)
Evidence (PubMed): 15762842

Genes (29): ABL1, CDC42, CDK5, CDK5R1, CDK5R2, CLIP1, CSNK2A1, DAB1, DCX, DYNC1H1, DYNLT1, IQGAP1, KATNA1, LRP8, LRPAP1, MAP1B, NDEL1, NUDC, P62158, PAFAH1B1, PAFAH1B2, PAFAH1B3, PLA2G7, PPP2R5D, RAC1, RELN, RHOA, VLDLR, YWHAE
Poliovirus 2 genes: Q4QZ09